Arsenic (part 4 of 6)
Rattus norvegicus, Comparative Toxicogenomics Database, MeSH D001151

- [[sodium arsenite results in increased abundance of Arsenic] which results in increased detection of oxidative stress] which results in increased abundance of Malondialdehyde, in Kidney (PMID 36822304)
- [[sodium arsenite results in increased abundance of Arsenic] which results in increased detection of oxidative stress] which results in increased abundance of Malondialdehyde, in Liver (PMID 38229313)
- [[sodium arsenite results in increased abundance of Arsenic] which results in increased detection of oxidative stress] which results in increased abundance of Malondialdehyde, in Prostate (PMID 38909693)
- zingerone inhibits the reaction [[[sodium arsenite results in increased abundance of Arsenic] which results in increased detection of oxidative stress] which results in increased abundance of Malondialdehyde], in Kidney (PMID 36822304)
- Arsenic results in increased DNA catabolic process, endonucleolytic, in Hepatocytes (PMID 25062976)
- diallyl trisulfide inhibits the reaction [Arsenic results in increased DNA catabolic process, endonucleolytic], in Hepatocytes (PMID 25062976)
- [sodium arsenate results in increased abundance of Arsenic] inhibits the reaction [[Sodium Fluoride results in increased DNA modification] which results in increased abundance of 8-Hydroxy-2'-Deoxyguanosine], in Liver (PMID 36947368)
- [sodium arsenate results in increased abundance of Arsenic] which results in increased DNA modification, in Liver (PMID 36947368)
- [[sodium arsenate results in increased abundance of Arsenic] which results in increased DNA modification] which results in increased abundance of 8-Hydroxy-2'-Deoxyguanosine, in Liver (PMID 36947368)
- [Sodium Fluoride co-treated with [sodium arsenate results in increased abundance of Arsenic]] results in increased DNA modification, in Liver (PMID 36947368)
- [[Sodium Fluoride co-treated with [sodium arsenate results in increased abundance of Arsenic]] results in increased DNA modification] which results in increased abundance of 8-Hydroxy-2'-Deoxyguanosine, in Liver (PMID 36947368)
- Sodium Fluoride inhibits the reaction [[[sodium arsenate results in increased abundance of Arsenic] which results in increased DNA modification] which results in increased abundance of 8-Hydroxy-2'-Deoxyguanosine], in Liver (PMID 36947368)
- Arsenic affects drinking behavior (PMID 25062976)
- diallyl trisulfide inhibits the reaction [Arsenic affects drinking behavior] (PMID 25062976)
- [Lead co-treated with Cadmium co-treated with Mercury co-treated with Arsenic] affects drinking behavior (PMID 37676925)
- [Selenium co-treated with Zinc] inhibits the reaction [[Lead co-treated with Cadmium co-treated with Mercury co-treated with Arsenic] affects drinking behavior] (PMID 37676925)
- Selenium inhibits the reaction [[Lead co-treated with Cadmium co-treated with Mercury co-treated with Arsenic] affects drinking behavior] (PMID 37676925)
- Zinc inhibits the reaction [[Lead co-treated with Cadmium co-treated with Mercury co-treated with Arsenic] affects drinking behavior] (PMID 37676925)
- Arsenic affects eating behavior (PMID 25062976)
- diallyl trisulfide inhibits the reaction [Arsenic affects eating behavior] (PMID 25062976)
- [sodium arsenite results in increased abundance of Arsenic] which affects epididymis development, in Epididymis (PMID 33171135)
- mecobalamin inhibits the reaction [[sodium arsenite results in increased abundance of Arsenic] which affects establishment of blood-nerve barrier], in Sciatic Nerve (PMID 33739591)
- [sodium arsenite results in increased abundance of Arsenic] which affects establishment of blood-nerve barrier, in Sciatic Nerve (PMID 33739591)
- Arsenic affects estrogen metabolic process, in Serum (PMID 36068745)
- [Arsenic affects estrogen metabolic process] which results in increased abundance of Estradiol, in Serum (PMID 36068745)
- [sodium arsenite results in increased abundance of Arsenic] which results in decreased exploration behavior (PMID 29233033, 38056122)
- Vitamin E inhibits the reaction [[sodium arsenite results in increased abundance of Arsenic] which results in decreased exploration behavior] (PMID 29233033)
- [zinc chloride results in increased abundance of Zinc] inhibits the reaction [[sodium arsenite results in increased abundance of Arsenic] which results in decreased exploration behavior] (PMID 29233033)
- [sodium arsenite results in increased abundance of Arsenic] which results in increased extracellular matrix, in Liver (PMID 37999580)
- [Lead co-treated with Cadmium co-treated with Mercury co-treated with Arsenic] affects feeding behavior (PMID 37676925)
- [Selenium co-treated with Zinc] inhibits the reaction [[Lead co-treated with Cadmium co-treated with Mercury co-treated with Arsenic] affects feeding behavior] (PMID 37676925)
- Selenium inhibits the reaction [[Lead co-treated with Cadmium co-treated with Mercury co-treated with Arsenic] affects feeding behavior] (PMID 37676925)
- Zinc inhibits the reaction [[Lead co-treated with Cadmium co-treated with Mercury co-treated with Arsenic] affects feeding behavior] (PMID 37676925)
- Acetylcysteine inhibits the reaction [[[sodium arsenite results in increased abundance of Arsenic] which affects folic acid metabolic process] which results in decreased abundance of Folic Acid], in Serum (PMID 32402895)
- [sodium arsenite results in increased abundance of Arsenic] which affects folic acid metabolic process, in Serum (PMID 32402895)
- [[sodium arsenite results in increased abundance of Arsenic] which affects folic acid metabolic process] which results in decreased abundance of Folic Acid, in Serum (PMID 32402895)
- Succimer inhibits the reaction [[[sodium arsenite results in increased abundance of Arsenic] which affects folic acid metabolic process] which results in decreased abundance of Folic Acid], in Serum (PMID 32402895)
- Arsenic results in decreased germ cell development, in Ovary (PMID 36068745)
- [Arsenic co-treated with Lead] results in decreased glucose homeostasis, in Blood (PMID 22354675)
- [[Arsenic co-treated with Lead] results in decreased glucose homeostasis] which results in increased abundance of Blood Glucose, in Blood (PMID 22354675)
- Arsenic results in decreased glutathione biosynthetic process, in Blood (PMID 30324125)
- Plant Extracts inhibits the reaction [Arsenic results in decreased glutathione biosynthetic process], in Blood (PMID 30324125)
- Arsenic results in decreased glutathione derivative biosynthetic process, in Mitochondria, Liver (PMID 24295472)
- Ascorbic Acid inhibits the reaction [Arsenic results in decreased glutathione derivative biosynthetic process], in Mitochondria, Liver (PMID 24295472)
- diallyl trisulfide inhibits the reaction [Arsenic results in decreased glutathione derivative biosynthetic process], in Mitochondria, Liver (PMID 24295472)
- Arsenic results in increased glutathione hydrolase activity, in Serum (PMID 25062976)
- diallyl trisulfide inhibits the reaction [Arsenic results in increased glutathione hydrolase activity], in Serum (PMID 25062976)
- Apigenin inhibits the reaction [[[Arsenic Trioxide results in increased abundance of Arsenic] which affects glutathione metabolic process] which results in decreased abundance of Glutathione], in PC12 Cells (PMID 37730986)
- Arsenic affects glutathione metabolic process, in Mitochondria, Liver (PMID 24295472)
- Arsenic affects glutathione metabolic process, in Testis (PMID 36813806)
- Arsenic affects glutathione metabolic process, in Liver (PMID 25062976, 36850985)
- Arsenic affects glutathione metabolic process (PMID 36528894)
- [Arsenic affects glutathione metabolic process] which results in decreased abundance of Glutathione, in Mitochondria, Liver (PMID 24295472)
- [Arsenic affects glutathione metabolic process] which results in decreased abundance of Glutathione, in Testis (PMID 36813806)
- [Arsenic affects glutathione metabolic process] which results in decreased abundance of Glutathione, in Liver (PMID 25062976, 36850985)
- [Arsenic affects glutathione metabolic process] which results in decreased abundance of Glutathione (PMID 36528894)
- [Arsenic Trioxide results in increased abundance of Arsenic] which affects glutathione metabolic process, in PC12 Cells (PMID 37730986)
- [[Arsenic Trioxide results in increased abundance of Arsenic] which affects glutathione metabolic process] which results in decreased abundance of Glutathione, in PC12 Cells (PMID 37730986)
- Ascorbic Acid inhibits the reaction [Arsenic affects glutathione metabolic process], in Mitochondria, Liver (PMID 24295472)
- Ascorbic Acid inhibits the reaction [[Arsenic affects glutathione metabolic process] which results in decreased abundance of Glutathione], in Mitochondria, Liver (PMID 24295472)
- Bosentan inhibits the reaction [[[sodium arsenite results in increased abundance of Arsenic] which affects glutathione metabolic process] which results in decreased abundance of Glutathione], in Kidney (PMID 33026618)
- Bosentan inhibits the reaction [[[sodium arsenite results in increased abundance of Arsenic] which affects glutathione metabolic process] which results in decreased abundance of Glutathione], in Liver (PMID 33026618)
- Buthionine Sulfoximine promotes the reaction [[Arsenic affects glutathione metabolic process] which results in decreased abundance of Glutathione] (PMID 36528894)
- Buthionine Sulfoximine promotes the reaction [[Arsenic affects glutathione metabolic process] which results in decreased abundance of Glutathione Disulfide] (PMID 36528894)
- diallyl trisulfide inhibits the reaction [Arsenic affects glutathione metabolic process], in Mitochondria, Liver (PMID 24295472)
- diallyl trisulfide inhibits the reaction [[Arsenic affects glutathione metabolic process] which results in decreased abundance of Glutathione], in Mitochondria, Liver (PMID 24295472)
- diallyl trisulfide inhibits the reaction [[Arsenic affects glutathione metabolic process] which results in decreased abundance of Glutathione], in Liver (PMID 25062976)
- fisetin inhibits the reaction [[Arsenic affects glutathione metabolic process] which results in decreased abundance of Glutathione], in Testis (PMID 36813806)
- [Lead co-treated with Cadmium co-treated with Mercury co-treated with Arsenic] affects glutathione metabolic process, in Liver (PMID 37676925)
- [[Lead co-treated with Cadmium co-treated with Mercury co-treated with Arsenic] affects glutathione metabolic process] which results in decreased abundance of Glutathione, in Liver (PMID 37676925)
- Melatonin inhibits the reaction [[[sodium arsenite results in increased abundance of Arsenic] which affects glutathione metabolic process] which results in decreased abundance of Glutathione], in Aorta (PMID 35598369)
- nobiletin inhibits the reaction [[Arsenic affects glutathione metabolic process] which results in decreased abundance of Glutathione], in Liver (PMID 36850985)
- [Selenium co-treated with Zinc] inhibits the reaction [[[Lead co-treated with Cadmium co-treated with Mercury co-treated with Arsenic] affects glutathione metabolic process] which results in decreased abundance of Glutathione], in Liver (PMID 37676925)
- Selenium inhibits the reaction [[[Lead co-treated with Cadmium co-treated with Mercury co-treated with Arsenic] affects glutathione metabolic process] which results in decreased abundance of Glutathione], in Liver (PMID 37676925)
- [sodium arsenite results in increased abundance of Arsenic] which affects glutathione metabolic process, in Kidney (PMID 33026618, 36822304)
- [sodium arsenite results in increased abundance of Arsenic] which affects glutathione metabolic process, in Heart (PMID 31584213, 37906532)
- [sodium arsenite results in increased abundance of Arsenic] which affects glutathione metabolic process, in Brain (PMID 35307918)
- [sodium arsenite results in increased abundance of Arsenic] which affects glutathione metabolic process, in Aorta (PMID 35598369)
- [[sodium arsenite results in increased abundance of Arsenic] which affects glutathione metabolic process] which results in decreased abundance of Glutathione, in Liver (PMID 33026618)
- [[sodium arsenite results in increased abundance of Arsenic] which affects glutathione metabolic process] which results in decreased abundance of Glutathione, in Kidney (PMID 33026618, 36822304)
- [[sodium arsenite results in increased abundance of Arsenic] which affects glutathione metabolic process] which results in decreased abundance of Glutathione, in Heart (PMID 31584213, 37906532)
- [[sodium arsenite results in increased abundance of Arsenic] which affects glutathione metabolic process] which results in decreased abundance of Glutathione, in Brain (PMID 35307918)
- [[sodium arsenite results in increased abundance of Arsenic] which affects glutathione metabolic process] which results in decreased abundance of Glutathione, in Aorta (PMID 35598369)
- sulforaphane inhibits the reaction [[[sodium arsenite results in increased abundance of Arsenic] which affects glutathione metabolic process] which results in decreased abundance of Glutathione], in Heart (PMID 37906532)
- Zinc inhibits the reaction [[[Lead co-treated with Cadmium co-treated with Mercury co-treated with Arsenic] affects glutathione metabolic process] which results in decreased abundance of Glutathione], in Liver (PMID 37676925)
- zingerone inhibits the reaction [[[sodium arsenite results in increased abundance of Arsenic] which affects glutathione metabolic process] which results in decreased abundance of Glutathione], in Kidney (PMID 36822304)
- Acetylcysteine inhibits the reaction [[sodium arsenite results in increased abundance of Arsenic] which results in decreased glutathione peroxidase activity], in Uterus (PMID 32402895)
- Acetylcysteine inhibits the reaction [[sodium arsenite results in increased abundance of Arsenic] which results in decreased glutathione peroxidase activity], in Ovary (PMID 32402895)
- [Arsenic co-treated with quinalphos] results in decreased glutathione peroxidase activity, in Kidney (PMID 32270456)
- Arsenic results in decreased glutathione peroxidase activity, in Testis (PMID 36813806)
- Arsenic results in decreased glutathione peroxidase activity, in Liver (PMID 25062976)
- diallyl trisulfide inhibits the reaction [Arsenic results in decreased glutathione peroxidase activity], in Liver (PMID 25062976)
- ferulic acid inhibits the reaction [[sodium arsenite results in increased abundance of Arsenic] which results in decreased glutathione peroxidase activity], in Heart (PMID 31584213)
- fisetin inhibits the reaction [Arsenic results in decreased glutathione peroxidase activity], in Testis (PMID 36813806)
- [sodium arsenite results in increased abundance of Arsenic] which results in decreased glutathione peroxidase activity, in Testis (PMID 33127376)
- [sodium arsenite results in increased abundance of Arsenic] which results in decreased glutathione peroxidase activity, in Uterus (PMID 32402895)
- [sodium arsenite results in increased abundance of Arsenic] which results in decreased glutathione peroxidase activity, in Ovary (PMID 32402895)
- [sodium arsenite results in increased abundance of Arsenic] which results in decreased glutathione peroxidase activity, in Heart (PMID 31584213, 37906532)
- [sodium arsenite results in increased abundance of Arsenic] which results in decreased glutathione peroxidase activity, in Kidney (PMID 36822304)
- Succimer inhibits the reaction [[sodium arsenite results in increased abundance of Arsenic] which results in decreased glutathione peroxidase activity], in Uterus (PMID 32402895)
- Succimer inhibits the reaction [[sodium arsenite results in increased abundance of Arsenic] which results in decreased glutathione peroxidase activity], in Ovary (PMID 32402895)
- sulforaphane inhibits the reaction [[sodium arsenite results in increased abundance of Arsenic] which results in decreased glutathione peroxidase activity], in Heart (PMID 37906532)
- zingerone inhibits the reaction [[sodium arsenite results in increased abundance of Arsenic] which results in decreased glutathione peroxidase activity], in Kidney (PMID 36822304)
- [Arsenic co-treated with quinalphos] results in decreased glutathione transferase activity, in Kidney (PMID 32270456)
- Arsenic results in decreased glutathione transferase activity, in Liver (PMID 25062976)
- Arsenic results in increased glutathione transferase activity (PMID 36528894)
- [Buthionine Sulfoximine co-treated with Arsenic] results in increased glutathione transferase activity (PMID 36528894)
- diallyl trisulfide inhibits the reaction [Arsenic results in decreased glutathione transferase activity], in Liver (PMID 25062976)
- [sodium arsenite results in increased abundance of Arsenic] which results in increased glutathione transferase activity, in Testis (PMID 33171135, 36757007)
- [sodium arsenite results in increased abundance of Arsenic] which results in increased glutathione transferase activity, in Epididymis (PMID 36757007)
- [[sodium arsenite results in increased abundance of Arsenic] co-treated with [Sodium Fluoride results in increased abundance of Fluorides]] affects gravitaxis (PMID 33609566)
- [sodium arsenite results in increased abundance of Arsenic] which results in increased grooming behavior (PMID 38056122)
- [[sodium arsenite results in increased abundance of Arsenic] which results in increased hepatic stellate cell activation] which results in increased expression of ACTA2 protein, in Hepatic Stellate Cells (PMID 37999580)
- [sodium arsenite results in increased abundance of Arsenic] which results in decreased histone H3-K18 acetylation, in Liver (PMID 37999580)
- Arsenic affects hydrogen peroxide metabolic process, in Liver (PMID 36850985)
- [Arsenic affects hydrogen peroxide metabolic process] which results in increased abundance of Hydrogen Peroxide, in Liver (PMID 36850985)
- nobiletin inhibits the reaction [[Arsenic affects hydrogen peroxide metabolic process] which results in increased abundance of Hydrogen Peroxide], in Liver (PMID 36850985)
- [sodium arsenite results in increased abundance of Arsenic] which results in increased inflammatory response, in Heart (PMID 37906532)
- sulforaphane inhibits the reaction [[sodium arsenite results in increased abundance of Arsenic] which results in increased inflammatory response], in Heart (PMID 37906532)
- [sodium arsenite results in increased abundance of Arsenic] which affects insulin receptor signaling pathway, in Pancreas (PMID 39657381)
- [[sodium arsenite results in increased abundance of Arsenic] which affects insulin receptor signaling pathway] which results in decreased phosphorylation of AKT1 protein, in Pancreas (PMID 39657381)
- [[sodium arsenite results in increased abundance of Arsenic] which affects insulin receptor signaling pathway] which results in increased phosphorylation of IRS1 protein, in Pancreas (PMID 39657381)
- [sodium arsenite results in increased abundance of Arsenic] which results in decreased insulin receptor signaling pathway, in Insulin-Secreting Cells, Cell Line, Tumor (PMID 39657381)
- [Arsenic co-treated with Lead] results in increased intestinal D-glucose absorption, in Intestines (PMID 22354675)
- Arsenic results in decreased isocitrate metabolic process, in Mitochondria, Liver (PMID 24295472)
- Ascorbic Acid inhibits the reaction [Arsenic results in decreased isocitrate metabolic process], in Mitochondria, Liver (PMID 24295472)
- diallyl trisulfide inhibits the reaction [Arsenic results in decreased isocitrate metabolic process], in Mitochondria, Liver (PMID 24295472)
- Acetylcysteine inhibits the reaction [[sodium arsenite results in increased abundance of Arsenic] which results in increased lactate dehydrogenase activity], in Serum (PMID 32402895)
- Arsenic results in increased lactate dehydrogenase activity, in Serum (PMID 25062976)
- diallyl trisulfide inhibits the reaction [Arsenic results in increased lactate dehydrogenase activity], in Serum (PMID 25062976)
- ferulic acid inhibits the reaction [[sodium arsenite results in increased abundance of Arsenic] which results in increased lactate dehydrogenase activity], in Serum (PMID 31584213)
- [sodium arsenite results in increased abundance of Arsenic] which results in increased lactate dehydrogenase activity, in Serum (PMID 31584213, 32402895)
- Succimer inhibits the reaction [[sodium arsenite results in increased abundance of Arsenic] which results in increased lactate dehydrogenase activity], in Serum (PMID 32402895)
- Arsenic affects L-ascorbic acid metabolic process, in Liver (PMID 25062976)
- [Arsenic affects L-ascorbic acid metabolic process] which results in decreased abundance of Ascorbic Acid, in Liver (PMID 25062976)
- diallyl trisulfide inhibits the reaction [[Arsenic affects L-ascorbic acid metabolic process] which results in decreased abundance of Ascorbic Acid], in Liver (PMID 25062976)
- ferulic acid inhibits the reaction [[[sodium arsenite results in increased abundance of Arsenic] which affects L-ascorbic acid metabolic process] which results in decreased abundance of Ascorbic Acid], in Heart (PMID 31584213)
- [sodium arsenite results in increased abundance of Arsenic] which affects L-ascorbic acid metabolic process, in Heart (PMID 31584213)
- [[sodium arsenite results in increased abundance of Arsenic] which affects L-ascorbic acid metabolic process] which results in decreased abundance of Ascorbic Acid, in Heart (PMID 31584213)
- Acetylcysteine inhibits the reaction [[sodium arsenite results in increased abundance of Arsenic] which results in increased L-aspartate:2-oxoglutarate aminotransferase activity], in Serum (PMID 32402895)
- Arsenic results in increased L-aspartate:2-oxoglutarate aminotransferase activity, in Serum (PMID 25062976, 30324125)
- Bosentan inhibits the reaction [[sodium arsenite results in increased abundance of Arsenic] which results in increased L-aspartate:2-oxoglutarate aminotransferase activity], in Serum (PMID 33026618)
- diallyl trisulfide inhibits the reaction [Arsenic results in increased L-aspartate:2-oxoglutarate aminotransferase activity], in Serum (PMID 25062976)
- ferulic acid inhibits the reaction [[sodium arsenite results in increased abundance of Arsenic] which results in increased L-aspartate:2-oxoglutarate aminotransferase activity], in Serum (PMID 31584213)
- Melatonin inhibits the reaction [[sodium arsenite results in increased abundance of Arsenic] which results in increased L-aspartate:2-oxoglutarate aminotransferase activity], in Serum (PMID 38229313)
- Plant Extracts inhibits the reaction [Arsenic results in increased L-aspartate:2-oxoglutarate aminotransferase activity], in Serum (PMID 30324125)
- [[sodium arsenite results in increased abundance of Arsenic] co-treated with [Sodium Fluoride results in increased abundance of Fluorides]] affects L-aspartate:2-oxoglutarate aminotransferase activity, in Corpus Striatum (PMID 33609566)
- [sodium arsenite results in increased abundance of Arsenic] which results in decreased L-aspartate:2-oxoglutarate aminotransferase activity, in Prefrontal Cortex (PMID 39079579)
- [sodium arsenite results in increased abundance of Arsenic] which results in increased L-aspartate:2-oxoglutarate aminotransferase activity, in Serum (PMID 31584213, 32402895, 33026618)
- Succimer inhibits the reaction [[sodium arsenite results in increased abundance of Arsenic] which results in increased L-aspartate:2-oxoglutarate aminotransferase activity], in Serum (PMID 32402895)
- 4,4',4''-(4-propyl-((1)H)-pyrazole-1,3,5-triyl) tris-phenol inhibits the reaction [[sodium arsenite results in increased abundance of Arsenic] which results in decreased learning], in Hippocampus, Neurons (PMID 35993674)
- benzyloxycarbonylvalyl-alanyl-aspartyl fluoromethyl ketone inhibits the reaction [[sodium arsenite results in increased abundance of Arsenic] which results in decreased learning], in Hippocampus, Neurons (PMID 35993674)
- Lithium Chloride inhibits the reaction [[sodium arsenite results in increased abundance of Arsenic] which results in decreased learning], in Hippocampus, Neurons (PMID 35993674)
- [sodium arsenite results in increased abundance of Arsenic] which results in decreased learning (PMID 29233033)
- [sodium arsenite results in increased abundance of Arsenic] which results in decreased learning, in Hippocampus, Neurons (PMID 35993674)
- [zinc chloride results in increased abundance of Zinc] inhibits the reaction [[sodium arsenite results in increased abundance of Arsenic] which results in decreased learning] (PMID 29233033)
- Arsenic results in decreased learning or memory (PMID 28903487)
- NOG protein inhibits the reaction [Arsenic results in decreased learning or memory] (PMID 28903487)
- Arsenic results in increased leukocyte migration involved in inflammatory response, in Liver (PMID 25062976, 36528894)
- Buthionine Sulfoximine promotes the reaction [Arsenic results in increased leukocyte migration involved in inflammatory response], in Liver (PMID 36528894)
- diallyl trisulfide inhibits the reaction [Arsenic results in increased leukocyte migration involved in inflammatory response], in Liver (PMID 25062976)
- Melatonin inhibits the reaction [[sodium arsenite results in increased abundance of Arsenic] which results in increased leukocyte migration involved in inflammatory response], in Aorta (PMID 35598369)
- Melatonin inhibits the reaction [[sodium arsenite results in increased abundance of Arsenic] which results in increased leukocyte migration involved in inflammatory response], in Liver (PMID 38229313)
- [sodium arsenite results in increased abundance of Arsenic] which results in increased leukocyte migration involved in inflammatory response, in Kidney (PMID 36822304)
- [sodium arsenite results in increased abundance of Arsenic] which results in increased leukocyte migration involved in inflammatory response, in Aorta (PMID 35598369)
- [sodium arsenite results in increased abundance of Arsenic] which results in increased leukocyte migration involved in inflammatory response, in Liver (PMID 38229313)
- [sodium arsenite results in increased abundance of Arsenic] which results in increased leukocyte migration involved in inflammatory response, in Prostate (PMID 38909693)
- [sodium arsenite results in increased abundance of Arsenic] which results in increased leukocyte migration involved in inflammatory response, in Pancreas, Islets of Langerhans (PMID 39657381)
- zingerone inhibits the reaction [[sodium arsenite results in increased abundance of Arsenic] which results in increased leukocyte migration involved in inflammatory response], in Kidney (PMID 36822304)
- [sodium arsenite results in increased abundance of Arsenic] which affects Leydig cell differentiation, in Leydig Cells (PMID 33171135)
- Acetylcysteine inhibits the reaction [[[sodium arsenite results in increased abundance of Arsenic] which affects lipid catabolic process] which results in increased abundance of Malondialdehyde], in Uterus (PMID 32402895)
- Arsenic promotes the reaction [[quinalphos affects lipid catabolic process] which results in increased abundance of Malondialdehyde], in Kidney (PMID 32270456)
- Arsenic results in increased lipid catabolic process, in Serum (PMID 30324125)
- Bosentan inhibits the reaction [[[sodium arsenite results in increased abundance of Arsenic] which affects lipid catabolic process] which results in increased abundance of Thiobarbituric Acid Reactive Substances], in Kidney (PMID 33026618)
- Bosentan inhibits the reaction [[[sodium arsenite results in increased abundance of Arsenic] which affects lipid catabolic process] which results in increased abundance of Thiobarbituric Acid Reactive Substances], in Liver (PMID 33026618)
- ferulic acid inhibits the reaction [[[sodium arsenite results in increased abundance of Arsenic] which affects lipid catabolic process] which results in increased abundance of Lipid Peroxides], in Heart (PMID 31584213)
- Plant Extracts inhibits the reaction [Arsenic results in increased lipid catabolic process], in Serum (PMID 30324125)
- [sodium arsenite results in increased abundance of Arsenic] which affects lipid catabolic process, in Uterus (PMID 32402895)
- [sodium arsenite results in increased abundance of Arsenic] which affects lipid catabolic process, in Ovary (PMID 32402895)
- [sodium arsenite results in increased abundance of Arsenic] which affects lipid catabolic process, in Kidney (PMID 33026618)
- [sodium arsenite results in increased abundance of Arsenic] which affects lipid catabolic process, in Heart (PMID 31584213)
- [sodium arsenite results in increased abundance of Arsenic] which affects lipid catabolic process, in Brain (PMID 35307918)
- [[sodium arsenite results in increased abundance of Arsenic] which affects lipid catabolic process] which results in increased abundance of Lipid Peroxides, in Heart (PMID 31584213)
- [[sodium arsenite results in increased abundance of Arsenic] which affects lipid catabolic process] which results in increased abundance of Malondialdehyde, in Uterus (PMID 32402895)
